Caption: Mechanisms of microglial metabolic reprogramming during stroke progression. In the early stage of stroke, the hypoxic environment stabilizes hypoxia-inducible factor-1α protein by inhibiting prolyl hydroxylase activity. HIF-1α subsequently drives the expression of glycolytic genes, prompting cells to preferentially generate ATP rapidly via glycolysis. As stroke progresses and energy stress occurs, the increased intracellular AMP/ATP ratio activates the energy sensor AMP-activated protein kinase. Activated AMPK inhibits the activity of the mTORC1 complex by phosphorylating its key component Raptor, leading to decreased expression of key glycolytic enzymes, gradual shutdown of glycolytic metabolism, and concurrent initiation of fatty acid oxidation. AMPK promotes fatty acid oxidation through two parallel pathways: on one hand, AMPK phosphorylates and inhibits acetyl-CoA carboxylase, reducing the production of malonyl coenzyme A, thereby relieving the inhibition of carnitine palmitoyl transferase 1 A and accelerating the entry of long-chain fatty acids into mitochondria for β-oxidation; on the other hand, AMPK can enhance the transcriptional activity of PPARα. PPARα upregulates the expression of fatty acid oxidation-related enzymes and mitochondrial biogenesis genes by recognizing and binding to the peroxisome proliferator response element in the promoter regions of target genes. (HIF-1α, Hypoxia-inducible factor-1α; PHD, Prolyl hydroxylase; AMPK, AMP-activated protein kinase; mTORC1, mammalian target of rapamycin complex 1; ACC, Acetyl-CoA carboxylase; malonyl-CoA, malonyl coenzyme A; CPT1A, Carnitine Palmitoyl Transferase 1 A; LCFAs, Long-chain fatty acids; PPARα, Peroxisome Proliferator-Activated Receptor α; PPRE, Peroxisome Proliferator Response Element.). This Figure is original. Created with MedPeer (medpeer.cn)
Paper: Interaction Between Microglial Lipid Droplet Metabolism and Immune Polarisation After Stroke: Mechanisms and Therapeutic Prospects. Junchi Yang, et al. Cell Mol Neurobiol. 2026 Dec;46(NA). PMC12796088, F3
Pathway figure: Microglial metabolic reprogramming during stroke progression
